Regulated entity: WNT8B
Type: protein
Organism: Homo sapiens
Identifier: Q93098
Protein name: Protein Wnt-8b

Curated causal relations that act on it:
EXT1 (Exostosin-1) up-regulates the activity of WNT8B (indirect).
  Evidence (PMID 24860992; Homo sapiens): Decreased Ext1 was shown to reduce the level of Wnt8 and BMP4 signaling and disrupt ventral-specific gene expression. Ext1 function is required for maintenance of normal levels of BMP and wnt, as well as their target genes. In addition, expression of xbra and the establishment of ventral mesoderm depend upon normal levels of Ext1. These findings suggest that ext1-dependent synthesis of HSPG is critical for wnt and BMP signaling, mesodermal identity, and ventral pattern.